Pathway: pentose phosphate pathway
Organism: Brucella melitensis biotype 2 (strain ATCC 23457)

Class: Carbohydrate degradation

Sub-pathway: D-glyceraldehyde 3-phosphate and beta-D-fructose 6-phosphate from D-ribose 5-phosphate and D-xylulose 5-phosphate (non-oxidative stage)
Step 2 of 3: Transaldolase, gene tal (BMEA_A1855), UniProt C0RF56, EC 2.2.1.2
  D-sedoheptulose 7-phosphate + D-glyceraldehyde 3-phosphate = D-erythrose 4-phosphate + beta-D-fructose 6-phosphate [RHEA:17053]
  Location: Cytoplasm
  Function: Transaldolase involved in the non-oxidative phase in the pentose phosphate pathway. Catalyzes the reversible conversion of sedoheptulose-7-phosphate and D-glyceraldehyde 3-phosphate into erythrose-4-phosphate and beta-D-fructose 6-phosphate. Transaldolase is important for the balance of metabolites in the pentose-phosphate pathway.
  Evidence for the pathway: by sequence model
